MNXR157713: Galactolipid galactosyltransferase(18:1(9Z)/16:1(9Z))

Reaction: Digalactosyldiacylglycerol (1-(9Z)-octadecenoyl,2-(9Z)-hexadecenoyl, 18:1(9Z)/16:1(9Z)) + 1,2-Diacyl-sn-glycerol (1-(9Z)-octadecenoyl,2-(9Z)-hexadecenoyl, 18:1(9Z)/16:1(9Z)) = 2 Monogalactosyldiacylglycerol (1-(9Z)-octadecenoyl,2-(9Z)-hexadecenoyl, 18:1(9Z)/16:1(9Z))
Not balanced or not checked.

The same reaction in each source database:
- BiGG GGGT_OLE_HDE_5_c (Galactolipid galactosyltransferase(18:1(9Z)/16:1(9Z))): 1,2-Diacyl-sn-glycerol (1-(9Z)-octadecenoyl,2-(9Z)-hexadecenoyl, 18:1(9Z)/16:1(9Z)) + Digalactosyldiacylglycerol (1-(9Z)-octadecenoyl,2-(9Z)-hexadecenoyl, 18:1(9Z)/16:1(9Z)) = 2 Monogalactosyldiacylglycerol (1-(9Z)-octadecenoyl,2-(9Z)-hexadecenoyl, 18:1(9Z)/16:1(9Z))
- BiGG GGGT_OLE_HDE_6_h (Galactolipid galactosyltransferase(18:1(9Z)/16:1(9Z))): 1,2-Diacyl-sn-glycerol (1-(9Z)-octadecenoyl,2-(9Z)-hexadecenoyl, 18:1(9Z)/16:1(9Z)) + Digalactosyldiacylglycerol (1-(9Z)-octadecenoyl,2-(9Z)-hexadecenoyl, 18:1(9Z)/16:1(9Z)) = 2 Monogalactosyldiacylglycerol (1-(9Z)-octadecenoyl,2-(9Z)-hexadecenoyl, 18:1(9Z)/16:1(9Z))
